NCDN: innate immunity interactions
Curated in InnateDB. Organism: Homo sapiens.

AES interacts with NCDN (physical association). two hybrid, PMID 25416956